TFRC: pathway-derived functional interactions
Reactome functional interaction network. Organism: Homo sapiens.

TFRC is acted on by [expression control] ARNT, ATF1, CREB1, E2F1, ETS1, GATA1, HIF1A, JUN, TAL1, TFAP2A, TFAP2C, TP53.
TFRC is functionally linked, without direction, to [same complex, shared input] AAK1, ACTR2, ACTR3, AMPH, ARPC1A, ARPC2, ARPC3, ARPC4, ARPC5, BIN1, CLTA, CLTB, CLTC, CLTCL1, CTTN, DNAJC6, DNM2, EPS15, FCHO1, FCHO2, FNBP1, FNBP1L, GAK, GAPVD1, HFE, HIP1, HIP1R, HSPA8, ITSN1, NECAP1, OCRL, PACSIN2, PIK3C2A, RAB5A, REPS1, SGIP1, SH3GL2, SNX9, SYNJ1, SYNJ2, TF, TRIP10, WASL.
TFRC is inhibited by (-) [inhibition, same complex, shared input] AP2A1, AP2A2, AP2B1, AP2M1, AP2S1.